Relations of Homo sapiens CARD17P in Comparative Toxicogenomics Database, through Pathway Commons
Pathway Commons computed the links between genes from records about chemicals. Many just mean that two genes share a chemical or a treatment in the cited papers.

CARD17P is affected by BKM120 [PMID 36139627]; CGP 52608 [PMID 28238834]; Lactic Acid [PMID 30851411]; aflatoxin B1 [PMID 27153756]; benzo[a]pyrene [PMID 27901495]; gold molecular entity [PMID 34973136]; sodium arsenite [PMID 34032870]; sotorasib [PMID 36139627]; trametinib [PMID 36139627].
CARD17P is in a complex with RORA.